Cdc25b (MGI:MGI:99701)
Organism: Mus musculus
Type: Gene Ontology causal activity model

Annotated activities:
- Cdc25b acts causally upstream of or within female meiosis I (occurs in germ cell of ovary; occurs in oocyte) [mutant phenotype: PMID 11912493]
- Cdc25b acts causally upstream of or within oocyte maturation (occurs in germ cell of ovary; results in maturation of oocyte) [mutant phenotype: PMID 11912493]
- Cdc25b acts causally upstream of or within positive regulation of protein kinase activity [mutant phenotype: PMID 11912493]
- PR:000045550 has protein binding; input Ywhae [physical interaction: PMID 23326474]
Other statements:
- PR:000045550 (located in cytoplasm (part of oocyte)) [direct assay: PMID 23326474]